Organism: Mycobacterium tuberculosis (strain ATCC 25618 / H37Rv)

Member: Probable 3-hydroxyisobutyrate dehydrogenase, gene mmsB (Rv0751c), UniProt P9WNY5, EC 1.1.1.31
  3-hydroxy-2-methylpropanoate + NAD(+) = 2-methyl-3-oxopropanoate + NADH + H(+) [RHEA:17681]

Pathway: L-valine degradation (amino-acid degradation) in Mycobacterium tuberculosis (strain ATCC 25618 / H37Rv).
